Mechanism of Development of Atherosclerosis and Cardiovascular Disease in Diabetes Mellitus.
Mechanism of Development of Atherosclerosis and Cardiovascular Disease in Diabetes Mellitus. Naoto Katakami. J Atheroscler Thromb. 2018 Jan 1;25(1):27-39. PMC5770221, Fig. 4

Elevation of oxidative stress in diabetesIn patients with diabetes mellitus, oxidative stress is elevated due to glucose autoxidation, enhanced glycation, activated AGEs-RAGE axis, enhanced polyol pathway, impaired glutathione redox cycle, and activated PKCs, among others.Abbreviations: AGEs, advanced glycation end-products; PKC, protein kinase C; ROS, reactive oxygen species.

Possible Homo sapiens genes, matched automatically to the figure's text: PRKD3, PRKCB, PRKCG, PRKCD, AGER, PRKCZ, PRKCH, PRKCA, PRKCE, PRKCQ, PRKCI
